MNXR146880: reaction in the MetaNetX namespace

Reaction: Protein (MNXM733321) = Selenomethionyl-tRNA(Met) (MNXM740531)
Not balanced or not checked.

The same reaction in each source database:
- KEGG R00172: Protein <=> Selenomethionyl-tRNA(Met)
